MNXR111172: R07551

Reaction: 4-Hydroxymyxol (MNXM6889) = 4-Ketomyxol (MNXM6895)
Not balanced or not checked.

The same reaction in each source database:
- KEGG R07551: 4-Ketomyxol <=> 4-Hydroxymyxol
- ModelSEED rxn07382 (R07551): 2 H+ + 4-Ketomyxol = 4-Hydroxymyxol
